Events in order:
1. Molecular initiating event: Alkylation, Protein [molecular level]
2. Key event: Increase, Cell injury/death [cellular level]
3. Key event: Tissue resident cell activation [cellular level]
4. Key event: Increased Pro-inflammatory mediators [tissue level]
5. Key event: Increase, Hepatic stellate cell activation [cellular level]
6. Key event: Increase, Collagen accumulation [tissue level]
7. Adverse outcome: Increase, Liver fibrosis [organ level]

Causal links:
- Alkylation, Protein -> Increase, Cell injury/death (adjacent, evidence moderate)
- Increase, Cell injury/death -> Tissue resident cell activation (adjacent, evidence high)
- Tissue resident cell activation -> Increased Pro-inflammatory mediators (adjacent, evidence high)
- Increased Pro-inflammatory mediators -> Increase, Hepatic stellate cell activation (adjacent, evidence high)
- Increase, Hepatic stellate cell activation -> Increase, Collagen accumulation (adjacent, evidence high)
- Increase, Collagen accumulation -> Increase, Liver fibrosis (adjacent, evidence high)
- Increase, Cell injury/death -> Increase, Hepatic stellate cell activation (non-adjacent, evidence high)

Prototypical stressors: Allyl Alcohol (CAS 107-18-6); Carbon tetrachloride (CAS 56-23-5); Retinol (CAS 68-26-8); Dimethyl nitrosamine (CAS 62-75-9); Thioacetamide (CAS 62-55-5)

Taxa (evidence): human (high), rat (high)
Life stages: Not Otherwise Specified
Sex: Unspecific

Name: Protein Alkylation leading to Liver Fibrosis
Adverse outcome pathway 38, AOP-Wiki. Short name: Protein Alkylation to Liver Fibrosis
OECD status: WPHA/WNT Endorsed

Abstract:
Hepatotoxicity in general is of special interest for human health risk assessment. Liver fibrosis in particular is an important human health issue associated with chemical exposure and predictive assays are lacking; it is a typical result of chronic or repeated-dose toxic injury and one of the considered endpoints for regulatory purposes. It is a long-term process in which inflammation, tissue destruction, and repair occur simultaneously, together with sustained production of growth factors and fibrogenic cytokines due to a complex interplay between various hepatic cell types, various receptors and signalling pathways which lead to an imbalance between the deposition and degradation of extracellular matrix (ECM) and a change of ECM composition. Due to this complex situation an adequate cell model is not available and an in vitro evaluation of fibrogenic potential is therefore not feasible. A sufficiently detailed description of the AOP to liver fibrosis might support chemical risk assessment by indicating early (upstream) markers for downstream events and facilitate a testing strategy without the need for a sophisticated cell model. This systematic and coherent display of currently available mechanistic-toxicological information can serve as a knowledge-based repository for identification/selection/development of in vitro methods suitable for measuring key events (KEs) and their relationships along the AOP and to facilitate the use of alternative data for regulatory purposes. Identified uncertainties and knowledge gaps can direct future research by priority setting and targeted testing. The KE descriptions can be used for hazard identification and read-across to assess the toxic potential of an untested substance.
This AOP describes the linkage between hepatic injury caused by protein alkylation and the formation of liver fibrosis. The molecular initiating event (MIE) is protein alkylation, leading to structural and functional cell injury and further to cell death, the first KE. Apoptotic hepatocytes undergo genomic DNA fragmentation and formation of apoptotic bodies. Upon engulfment of apoptotic bodies Kupffer cells (KCs) are activated, the next KE along the pathway. Activated KCs are the main source of TGF-β1, the most potent profibrogenic cytokine. TGF-β1 expression therefore is considered a KE that causes the next KE, hepatic stellate cell (HSCs) activation, meaning the transdifferentiation from a quiescent vitamin A–storing cell to a proliferative and contractile myofibroblast, the central effector in hepatic fibrosis. Activated HSCs cause progressive collagen accumulation, which together with changes in ECM composition signifies the KE on tissue level. The excessive accumulation of extracellular matrix proteins progressively affects the whole organ and alters its normal functioning, which corresponds to liver fibrosis, the adverse outcome (AO).
There are two further events that play an important role in driving fibrogenesis, namely oxidative stress and chronic inflammation. Both are on-going processes being present throughout the pathway and interconnected with most of the KEs. Hence, they are not classified as KEs themselves and described in the individual KE and key event relationship (KER) descriptions. The inflammatory response plays an important role in driving fibrogenesis, since persistent inflammation precedes fibrosis. Inflammatory signalling stems from injured hepatocytes, activated KCs and HSCs. Inflammatory and fibrogenic cells stimulate each other in amplifying fibrosis. Chemokines and their receptors provoke further fibrogenesis, as well as interacting with inflammatory cells to modify the immune response during injury. Oxidative stress, as well, plays a crucial role in liver fibrogenesis by inducing hepatocyte apoptosis, activation of KCs and HSCs and fuelling inflammation. ROS contributing to oxidative stress are generated by hepatocytes, KCs, HSCs and inflammatory cells.
This purely qualitative AOP description is plausible, the scientific data supporting the AOP are logic, coherent and consistent and there is temporal agreement between the individual KEs. Quantitative data on dose-response-relationships and temporal sequences between KEs are still lacking; the provision of quantitative data will further strengthen the weight of evidence and make the AOP applicable for a wide range of purposes.

Evidence for chemical initiation (Alkylation, Protein):
Two prototypical chemicals acting via protein alkylation are Allyl Alcohol [12][13][6][14][15]
and Carbon Tetrachloride (CCl4)[11][16] [17] [18]
[19][20][21][22] . [23]
[24] .[25]
[26]
Covalent protein alkylation is a feature of many cytotoxic drugs but the overall extent of binding does not adequately distinguish toxic from non-toxic binding. [27] Interestingly, some chemicals significantly alkylate proteins without causing toxicity, which suggests that only alkylation of a specific protein subset critical subset contributes to injury. Indeed, Codreanu presented an inventory of proteins affected by electrophile-mediated alkylation in intact cells and suggested that non-toxic covalent binding largely affects cytoskeletal protein components, whereas toxic covalent binding induces lethal injury by targeting factors involved in protein synthesis and catabolism and possibly mitochondrial electron transport. [3]
In vitro covalent binding studies to macromolecules have been used to elucidate the biochemical mechanisms of chemical-induced toxicity. Experimental work with kidney epithelial cells by Chen et al suggested that following alkylation of cellular macromolecules as initial cytotoxic event both sulfhydryl depletion and lipid peroxidation are components of the cytotoxic mechanism [28] Dennehy et al have analyzed the protein targets in nuclear and cytoplasmic proteomes from human embryonic kidney cells (HEK293) treated in vitro with two biotin-tagged, thiol-reactive electrophiles and mapped the adducts. Certain protein families appeared particularly susceptible to alkylation. [29] Shin et al have identified protein targets of two biotin-tagged model electrophiles in human liver microsomes through LC-MS-MS and showed that different target selectivities of the two electrophile probes correlated with different biological outcomes and that alkylation reactions of specific targets could be quantified. [30]

Regulatory relevance (Increase, Liver fibrosis):
From the OECD - GUIDANCE DOCUMENT ON DEVELOPING AND ASSESSING ADVERSE OUTCOME PATHWAYS - Series on Testing and Assessment 18: "...an adverse effect that is of regulatory interest (e.g. repeated dose liver fibrosis)"

Overall assessment:
Assessment of the Weight-of-Evidence supporting the AOP
Concordance of dose-response relationships
This is a qualitative description of the pathway; the currently available literature does not provide quantitative information on dose-response relationships. But there is empirical evidence to support that a change in KEup leads to an appropriate change in the respective KEdown.
Temporal concordance among the key events and adverse outcome
Empirical evidence shows temporal concordance between the individual KEs leading to the AO.
Strength, consistency, and specificity of association of adverse outcome and initiating event
The scientific evidence on the linkage between MIE and AO has been described. The ample literature is consistent in describing this association between AO and MIE
Biological plausibility, coherence, and consistency of the experimental evidence
The available data supporting the AOP are logic, coherent and consistent with established biological knowledge.
Alternative mechanism(s) that logically present themselves and the extent to which they may distract from the postulated AOP
There are some other important fibrogenic signalling pathways that influence HSC activation and fibrogenesis without constituting another AOP:
Adipokine pathways
Adipokines are secreted mainly by adipose tissue, but also by resident and infiltrating macrophages and are increasingly recognised as mediators of fibrogenesis.
Leptin promotes HSC fibrogenesis and enhances TIMP-1 expression and further acts as a pro-fibrotic through suppression of peroxisome proliferator-activated receptor-gamma (PPARg), an anti-fibrogenic nuclear receptor that can reverse HSC activation. The expression of leptin receptor is up-regulated during HSC activation and leptin activity is therefore increased through enhanced signaling. Downstream effects include increased release of TGF-b1 from KCs. The counter-regulatory hormone adiponectin is reduced in hepatic fibrosis. [1][2]
Neuroendocrine pathways
The fibrogenic function of HSCs is also influenced by neurochemical and neurotrophic factors. Upon chronic liver injury, the local neuroendocrine system is up-regulated, and activated HSCs express specific receptors, most prominently those regulating cannabinoid signaling. Activated HSCs are additionally a key source of the endogenous cannabinoid,2-Arachidonylglycerol (2-AG), which drives increased (cannabinoid-receptor) CB 1 signalling. Stimulation of the CB1 receptor is profibrogenic, whereas the CB2 receptor is anti-fibrotic and hepatoprotective. Opioid signaling increases proliferation and collagen production in HSCs. Serotonin has a pro-fibrotic effect that synergizes with PDGF signaling. Also thyroid hormones enhance activation of HSCs (through increased p75 neurotrophin receptor (p75NTR) and activation of Rho), thereby accelerating the development of liver fibrosis. [3][2][1]
Renin–angiotensin pathway
Angiotensin II (Ang II) is a pro-oxidant and fibrogenic cytokine that stimulates DNA synthesis, cell migration, procollagen α1(I) mRNA expression, and secretion of TGF-β1 and inflammatory cytokines. These fibrogenic actions are mediated by NOX. [4] [2] [1] [5]
Uncertainties, inconsistencies and data gaps
Ths AOP description is plausible, though purely qualitative; the addition of quantitative data on dose response-relationships and temporal sequences is needed and would substantially improve its applicability.
Protein alkylation is a broad, non-specific MIE. Covalent protein alkylation is a feature of many hepatotoxic drugs but the overall extent of binding does not adequately distinguish toxic from non-toxic binding. For this AOP it is unclear whether protein alkylation per se is sufficient to start the pathway or whether alkylation to specific proteins or families of proteins needs to be affected and whether various binding sites influence the further downstream process. The identification and specification of the targeted biomolecules is needed for the structural definition of chemical initiators and consecutively for profiling and categorising of chemicals related to the initiation of this AOP. Likewise it is necessary for the establishment of a distinct relationship with the next downstream event. Further it is unknown whether there is a threshold and if this threshold would refer to the number of alkylation of a single protein or of a threshold number of proteins. Future studies could provide a better mechanistic basis for interpreting protein alkylation in chemical safety evaluation.
By definition, an AOP has only one MIE and one final AO, the two anchor points of the AOP that have to be clearly defined. Any other MIE that leads to cell injury and further to liver fibrosis via the same downstream KEs would constitute another AOP. There are various types of liver injury that are caused by different agents, initiated by various MIEs and finally lead to fibrosis via the same described pathway; therefore, the question arises whether hepatocyte injury itself, independently from the cause of injury, might be the initiating event for this pathway to fibrosis. Obviously hepatocyte injury does not inevitably lead to fibrosis in all cases and there is a wide range of hepatotoxic chemicals (like Acetaminophen, Aflatoxin or Chlorpromazine) for which liver fibrosis cannot be observed. Apoptosis, necrosis, transdifferentiation/transition and repair/regeneration, all these might occur in response to cellular stressors and the difference in progression to liver fibrosis might lie in these various cellular responses. There is increasing evidence for apoptosis being the main fibrogenic trigger. Yet, both necrosis and apoptosis are often present simultaneously and necrosis may only represent the more severe cellular response to stronger damaging stimuli. It also might well be that hepatocyte insult/injury, rather than death is sufficient to trigger fibrosis and the key question would then be whether there are fibrosis-specific features of cell injury. It could be rather the amount (quantitative difference) than the kind (qualitative difference) of cell injury that matters. The rate of cell injury/death, i.e. the amount of injury within a certain time frame could be another plausible initiating parameter, as fibrosis is resulting from chronic injury. Assuming hepatocyte injury being the crucial KE without which fibrosis could not occur via this AOP, then simple investigation of in vitro hepatotoxicity could provide relevant information for potential fibrosis prediction without the need of highly elaborated cell models.
The initial AOP case study was based on data of two prototypic fibrogenic chemicals, namely Carbon Tetrachloride (CCl4)[6][7][8][9][10][11][12][13][14][15][16][17] [18][19] [20][21][22][23][24][25][26][27][28][29][30][31][32][33][34][35][36][37][38][39] [40][41][42] and Allyl Alcohol [43][44][45][46][47][48]. Further knowledge was gathered by looking for mechanistic data of other chemicals which are known inducers of liver fibrosis, namely Thioacetamide [49][50][51][52][53][54][55][56][57][58][59][60] [32][61][62][63][64][65], Amiodarone [66][67][68] [69][70][71][72], Methotrexate [73][74][75][76][77][78][79], Isoniazid [80][81][82][83], Dimethyl Nitrosamine [84][85][86][87], Ethanol [88][89][31][90][91][92][93], Retinol[94][95][96], Ethinyl Estradiol [97][98][99], and Chlopromazine [100][101] [102]. Mechanistic data related to these additional chemicals are rather scarce, because classical in vivo studies were mainly looking at the AO than at intermediate (key) events and in vitro studies investigating liver fibrosis tend to use always the same reference chemicals. The overall gathered information was summarised in a data matrix that displays how many (if any) individual studies have observed the same findings at the MIE, KE and AO levels. Blue boxes refer to the KEs described in this AOP to liver fibrosis and green boxes indicate the observation of the event (the number within the box showing how many individual publications reported this specific event). It must be noted that these studies have not intended to investigate KEs on various levels of biological information; therefore, absence of a KE description does not necessarily mean that this KE did not occur, but rather that it has not been investigated or described. This matrix shows that protein binding was indicated as MIE only for three more chemicals Thioacetamide, Retinol and Dimethylnitrosamine) and therefore only these were added to the list of chemical initiators of this AOP. This matrix also demonstrates that hepatocyte injury/death is an early convergent KE that is valid for all described fibrogenic chemicals.
Assessment of the quantitative understanding of the AOP
See above

Domain of applicability:
The described AOP is valid for both sexes and any life stage. This pathway description is also based on studies of formation and progression of fibrosis in human patients. Findings suggest common conserved pathways across different species which initiate and promote liver fibrosis. Animal models are used to study fibrogenesis and CCl4 intoxication in rats and mice is probably the most widely studied and therefore best characterised model with respect to histological, biochemical, cell, and molecular changes associated with the development of fibrosis

Essentiality of the key events:
The essentiality of each of the KEs for this AOP was rated high as there is much experimental evidence that the blocking of one KE prevents (or attenuates where complete blocking is not possible) the next downstream KE and therefore the whole AOP. Much evidence arises from preclinical research for antifibrotic agents, which is mainly based on the interference with or blockade of a key event. For details see the table above

Weight of evidence:
Support for Essentiality of KEs
MIE Protein Alkylation | Alkylating agents are highly reactive chemicals that introduce alkyl groups into biologically active molecules and thereby prevent their proper functioning. | Essentiality of the MIE is high. Covalent protein alkylation by reactive electrophiles was identified as a key triggering event in chemical toxicity over 40 years ago. These reactions remain a major cause of chemical-induced toxicity. [103][104]
KE 1 cell injury/death | Covalent binding to liver proteins and oxidative stress can directly affect cells or influence signalling pathways, finally leading to necrotic or apoptotic cell death. | Essentiality of KE 1 is high. Up-regulated apoptosis of hepatocytes is increasingly viewed as a nexus between liver injury and fibrosis. Pharmacological inhibition of liver cell apoptosis attenuates liver injury and fibrosis, suggesting a critical role for hepatocyte apoptosis in the initiation of HSC activation and hepatic fibrogenesis. [105][106] [107][108][109][110][111][112][113]
KE 2 Kupffer cell (KC) activation and macrophage recruitment | Activated KCs are a major source of inflammatory mediators, including cytokines, chemokines, lysosomal and proteolytic enzymes and a main source of TGF-β, as well as a major source of reactive oxygen species (ROS). | Essentiality of KE 2 is high. Probably there is a threshold of KC activation and release above which liver damage is induced. Pre-treatment with gadolinium chloride (GdCl), which inhibits KC function, reduced both hepatocyte and sinusoidal epithelial cell injury, as well as decreased the numbers of macrophages appearing in hepatic lesions and inhibited TGF-b1 mRNA expression in macrophages. Experimental inhibition of KC function or depletion of KCs appeared to protect against liver injury from the alkylating agent melphalan, the chemical thioacetamide and the immunostimulants concanavalin A and Pseudomonas exotoxin. [114][4][115][55][113][116][117][118]
KE 3 TGF-β1 expression | TGF-β1 is the most potent profibrogenic cytokine and plays a central role in fibrogenesis, mediating a cross-talk between parenchymal, inflammatory and collagen expressing cells. | Essentiality of KE 3 is high. TGF-β1 is considered the most potent pro-fibrogenic cytokine and several reviews assign this cytokine a central role in fibrogenesis, especially in HSC activation. Strategies aimed at disrupting TGF-β1 expression or signalling pathways are extensively being investigated because blocking this cytokine may not only inhibit matrix production, but also accelerate its degradation. Animal experiments using different strategies to block TGF-β1 have demonstrated significant anti-fibrotic effect for liver fibrosis. Experimental fibrosis can be inhibited by anti-TGF-β treatments with neutralizing antibodies or soluble TbRs (TGF-β receptors). [119][120][121][122][123]
KE 4 hepatic stellate cell (HSC) activation | HSC activation (in response to TGF-β1) means a transdifferentiation from a quiescent vitamin A–storing cell to a proliferative and contractile myofibroblast and is the dominant event in liver fibrosis. Activated HSCs (myofibroblasts) are the primary collagen producing cells, the key cellular mediators of fibrosis and a nexus for converging inflammatory pathways leading to fibrosis. | Essentiality of KE 4 is high. Experimental inhibition of HSC activation prevents fibrosis. [4][124][125][126][127][128]
KE 5 collagen accumulation | Excess ECM (extracellular matrix) deposition and changes in ECM composition. | Essentiality of KE 5 is high. Continuing imbalance between the deposition and degradation of ECM is a pre-requisite of liver fibrosis; therefore this KE is essential for the AO. [1]
Adverse Outcome liver fibrosis | Excessive deposition of ECM proteins occurs as a result of repeated cycles of hepatocytes injury and repair and results in liver fibrosis. | It is generally accepted that any chronic form of liver damage, including any chemical causing sub-massive hepatocellular injury, can result in myofibroblast activation, leading to hepatic fibrosis and cirrhosis in humans [129][130][131][132][133]
| There are two further events that play an important role in driving fibrogenesis, namely chronic inflammation and oxidative stress. Both are on-going processes being present throughout the pathway and interconnected with most of the KEs. Therefore they are not classified as KEs themselves and described in the individual KE and KER descriptions. Nevertheless a short overview is given below. |
Associated Event chronic inflammation | Hepatic fibrosis is commonly preceded by chronic inflammation and persistent inflammation has been associated with progressive hepatic fibrosis. Hepatic inflammation is a driver of hepatic fibrosis as the whole fibrinogenic cascade is initiated and maintained by inflammatory mediators and inflammatory and fibrogenic cells stimulate each other in amplifying fibrosis. Damaged hepatocytes release inflammatory cytokines that activate KCs and stimulate the recruitment of inflammatory cells, which produce profibrotic cytokines and chemokines that further activate fibroblastic cells. Activated HSCs secrete various cytokines (like macrophage colony-stimulating factor (M-CSF), MCP-1 and IL-6) and inflammatory chemokines, they interact directly with immune cells through expression of adhesion molecules (mediated by TNF-α and facilitating the recruitment of inflammatory cells), and they modulate the immune system through antigen presentation. Signaling of HSCs in response to either lipopolysaccharides (LPS) or endogenous TLR4 ligands down-regulates the protein activin membrane-bound inhibitor (BAMBI), a transmembrane suppressor of TGF-β1. Other inflammatory cells regulating progression and resolution of fibrosis include T-cells, dendritic cells, liver sinusoidal endothelial cells (LSECs) and natural killer cells (NKs), which exert an anti-fibrotic activity by inducing HSC apoptosis through production of IFN γ. Chronic inflammatory response is often accompanied simultaneously by tissue destruction and repair. Activated inflammatory cells represent a major source of oxidative stress-related molecules. | Essentiality of inflammation is high. Suppression of inflammatory activity by eliminating the etiological agent (e.g. a virus) or dampening the immune response (lymphocytic proliferation and infiltration) can halt and even reverse the fibrotic process. [134][135][136][137][138][1][139][140][141]
Associated Event oxidative stress | Oxidative stress corresponds to an imbalance between the rate of oxidant production and that of degradation and plays a crucial role in liver fibrogenesis by inducing hepatocyte apoptosis and activation of KCs and HSCs. Oxidative stress-related molecules act as mediators to modulate tissue and cellular events responsible for the progression of liver fibrosis. ROS, including superoxide, hydrogen peroxide, hydroxyl radicals and aldehydic end products, may be derived from hepatocytes (generated through cytochrome P450, lipid peroxidation), as well as from activated KCs, other inflammatory cells and HSCs (by NOX). Excessive levels of ROS can lead to hepatocellular injury and death. Under conditions of oxidative stress macrophages are activated, which leads to a more enhanced inflammatory response. Oxidative stress can activate a variety of transcription factors like NF-κB, PPAR-γ which may further lead to increased gene expression for the production of growth factors, inflammatory cytokines and chemokines. | Essentiality of oxidative stress is moderate. Oxidative stress-related molecules act as mediators to modulate tissue and cellular events responsible for the progression of liver fibrosis. Hence ROS likely contribute to both onset and progression of fibrosis, being simultaneously cause and consequence of the observed condition. [142][143] [139][144][145][146][147][148]
Support for Biological Plausibility of KERs
MIE => KE 1 | Hepatocytes are damaged by alkylating agents via both covalent binding to liver proteins and lipid peroxidation accompanied by oxidative stress and collapse of mitochondrial membrane potential, which triggers apoptotic cell death. | Biological Plausibility of the MIE => KE1 is high. There is a mechanistic relationship between MIE and KE 1 consistent with established biological knowledge. [103][46][149][28]
KE 1 => KE 2 | Damaged hepatocytes release ROS, cytokines and chemokines which lead to oxidative stress, inflammatory signalling and activation of KCs. Apoptotic hepatocytes undergo genomic DNA fragmentation and formation of apoptotic bodies. Upon engulfment of apoptotic bodies KCs are activated. Liver cells trigger a sterile inflammatory response with activation of innate immune cells through release of damage-associated molecular patterns (DAMPs). Through toll-like receptors KCs are additionally activated. | Biological Plausibility of KE1 => KE2 is high. There is a functional relationship between KE 1 and KE 2 consistent with established biological knowledge. [150][23] [115][105][106] [107][114][4] [151][152][143]
KE 1 => KE 4 | Like KCs, also HSCs are activated by damaged hepatocytes through the release of ROS, cytokines and chemokines and upon engulfment of apoptotic bodies from hepatocytes. DNA from apoptotic hepatocytes induces toll-like receptor 9 (TLR9)-dependent changes of HSCs that are consistent with late stages of HSC differentiation (activation), with up-regulation of collagen production and inhibition of platelet derived growth factor (PDGF)-mediated chemotaxis to retain HSCs at sites of cellular apoptosis. The release of latent TGF-β complex into the micro-environment by damaged hepatocytes is likely to be one of the first signals for adjacent HSCs leading to their activation. | Biological Plausibility of KE1 => KE4 is high. HSCs activation by hepatocytes is only a contributing factor and not the main route; partly it is mediated by TGF-β1; therefore this relationship is classified as indirect. Nevertheless, there is a functional relationship between KE 1 and KE 4 consistent with established biological knowledge. [153][120][105][106] [107][114][4] [152][3][1]
KE 2 => KE 3 | Following activation KCs become a main source of TGF-β1, the most potent profibrogenic cytokine, as well as a major source of inflammatory mediators, chemokines, and ROS. | Biological Plausibility of KE2 => KE3 is high. The functional relationship between KE 2 and KE 3 is consistent with biological knowledge. [154][152][114][140][1][155][156][157][148] [158]
KE 3 => KE 4 | TGF-β1 activates HSCs, i.e. stimulates cell proliferation, matrix synthesis, and release of retinoids by HSCs and is the most potent fibrogenic factor for HSCs. | Biological Plausibility of KE3 => KE4 is high. There is good understanding and broad acceptance of the KER between KE 3 and KE 4. [147][159][123][120][114][140][155][156] [160] [134][152][161][4][143] [142][3][119]
KE 4 => KE 5 | In response to TGF-β1 activated HSCs up-regulate collagen synthesis. Together with decreased matrix degradation ECM composition changes and further stimulates HSC activation and production of TGF-β1, which further promotes activation of neighbouring quiescent HSCs. | Biological Plausibility of KE4 => KE5 is high. The functional relationship between KE 4 and KE 5 is consistent with biological knowledge and generally accepted. [162][163][164][114][140][1][155][156][152][134][165]
KE 5 => AO | Excessive accumulation of ECM proteins leads to disruption of normal hepatic architecture. | Biological Plausibility of KE5 => AO is high. By definition, liver fibrosis is the excessive accumulation of ECM proteins that are produced by HSCs. The KER between KE 5 and the AO is undisputed. [1][140][166][167][168][169]
Empirical Support for KERs
There is a need for more advanced in vitro models systems for chemical-induced hepatotoxicity to study intercellular signalling and dose-response data on KERs. Nevertheless, some empirical evidence exists to support that a change in KEup leads to an appropriate change in the respective KEdown.
MIE => KE 1 | It is general accepted knowledge that alkylating chemicals damage cells. Although covalent protein alkylation is a feature of many hepatotoxic drugs the overall extent of binding does not adequately distinguish toxic from non-toxic binding. It is not known whether protein alkylation to certain proteins is required and whether particular proteins and various binding sites influence the further downstream process. Further, we do not know whether there is a threshold and if this threshold would refer to the number of alkylation of a single protein or of a threshold number of proteins. | Empirical Support of the MIE => KE 1 is moderate. There is exposure-dependent change in both events following exposure with temporal concordance. [170][171][172][173][103]
KE 1 => KE 2 | Specific markers for activated KCs have not been identified yet. KC activation cannot be detected by staining techniques since cell morphology does not change, but cytokines release can be measured (with the caveat that KCs activate spontaneously in vitro). Tukov et al. examined the effects of KCs cultured in contact with rat hepatocytes. They found that by adding KCs to the cultures they could mimic in vivo drug-induced inflammatory responses. Canbay et al could prove that engulfment of hepatocyte apoptotic bodies stimulated cytokine expression by KCs. | Empirical Support of the KE 1 => KE 2 is moderate. There are limited experimental studies which could show that there is a direct relationship between these two events with temporal concordance. [174][175][176][110]
KE 1 => KE 4 | Canbay et al. could show that Fas-mediated hepatocyte injury is mechanistically linked to liver fibrogenesis. Markers of HSC activation were significantly reduced when apoptosis was prevented in Fas-deficient bile duct ligated mice. These findings (reduction of inflammation, markers of HSC activation, and collagen I expression) could be repeated by pharmacological inhibition of liver cell apoptosis using a pan-caspase inhibitor. Watanabe et al. could demonstrate in vitro that DNA from apoptotic hepatocytes acts as an important mediator of HSC differentiation by providing a stop signal to mobile HSCs when they have reached an area of apoptosing hepatocytes and inducing a stationary phenotype- associated up-regulation of collagen production. Coulouarn et al found in a co-culture model that hepatocyte - HSC crosstalk engenders a permissive inflammatory micro-environment. | Empirical Support of the KE 1 => KE 4 is moderate. There is experimental evidence for this KER. [109][113][177][178]
KE 2 => KE 3 | Experiments by Matsuoka and Tsukamoto already 1990 showed that KCs isolated from rat liver with alcoholic fibrosis express and release TGF-β1 and that this cytokine is largely responsible for the KC-conditioned medium-induced stimulation of collagen formation by HSCs. Accumulated CD11b1 macrophages are critical for activating HSCs (via expression of TGF-β1) (Chu et al, 2013) | Empirical Support of the KE 2 => KE 3 is moderate. Cytokine release is one of the features that define KC activation and there is sound empirical evidence for this KER. [161][179]
KE 3 => KE 4 | Czaja et al could prove that treatment of cultured hepatic cells with TGF-β1 increased type I pro-collagen mRNA levels 13-fold due to post-transcriptional gene regulation. Tan et al. discovered that short TGF-β1 pulses can exert long-lasting effects on fibroblasts. Difficulties are that HSCs cultured on plastic, undergo spontaneous activation and HSCs activated in culture do not fully reproduce the changes in gene expression observed in vivo. De Minicis et al investigated gene expression changes in 3 different models of HSC activation and compared gene expression profiles in culture (mice HSCs in co-culture with KCs) and in vivo and did not find a proper correlation. | Empirical Support of the KE 3 => KE 4 is moderate. Qualitative empirical evidence with temporal and incidence concordance for this KER exists. [180][181][182][183]
KE 4 => KE 5 | It is difficult to stimulate sufficient production of collagen and its subsequent incorporation into a pericellular matrix in vitro; therefore analytical methods have focused on measurement of pro-collagen secreted into culture medium or measurement of α-smooth muscle actin (α-SMA) expression, a marker of fibroblast activation. In primary culture, HSCs from normal liver began to express α-SMA coincident with culture-induced activation. | Empirical Support of the KE 4 => KE 5 is moderate. It is general accepted knowledge that activated HSCs (=myofibroblasts) are collagen-producing cells. [184][185]
KE 5 => AO | Liver fibrosis results from chronic damage in conjunction with the accumulation of ECM proteins, which distorts the hepatic architecture by forming a fibrous scar. The onset of liver fibrosis is usually insidious and progression to cirrhosis occurs after an interval of 15–20 years. | Empirical Support of the KE 5 => AO is high. There is a smooth transition from ECM accumulation to liver fibrosis without a definite threshold and plenty in vivo evidence exists that ECM accumulation is a pre-stage of liver fibrosis [140]

Known modulating factors:
Modulating Factor (MF) | Influence or Outcome | KER(s) involved
| |

Quantitative considerations:
More advanced in vitro models systems are needed to study chemical-induced hepatotoxicity. Modulations of hepatotoxicity by intercellular signalling cannot be addressed in primary cultures of hepatocytes alone but require co-cultures of different liver cell types. Various co-cultures systems with two or more different liver cell types are currently being developed, but quantitative data on KERs are not available yet.

Potential applications:
This systematic and coherent display of currently available mechanistic-toxicological information can serve as a knowledge-based repository for identification/selection/development of in vitro methods suitable for measuring KEs and their relationships along the AOP and to facilitate the use of alternative data for regulatory purposes. Identified uncertainties and knowledge gaps can direct future research by priority setting and targeted testing. The KE descriptions can be used for hazard identification and read-across to assess the toxic potential of an untested substance. A sufficiently detailed description of the AOP to liver fibrosis might support chemical risk assessment by indicating early (upstream) markers for downstream events and facilitate a testing strategy without the need for an elaborated cell model.
Confidence in the AOP
Elaborate on the domains of applicability listed in the summary section above. Specifically, provide the literature supporting, or excluding, certain domains.
The biological plausibility, i.e the mechanistic relationship between of each of the KERs in this AOP was rated high, because there is good scientific understanding of these relationships and they are consistent with established biological knowledge. The empirical support for the KERs is considered moderate because there are only limited (nevertheless consistent) data available. For the KER between collagen accumulation and liver fibrosis exists a lot of empirical and clinical evidence and therefore empirical support is rated high. Modulations of hepatotoxicity by intercellular signalling cannot be addressed in primary cultures of hepatocytes alone but require co-cultures of different liver cell types. Due to the limited availability of adequate cell models dose-response data on KERs are not available yet. But there is some empirical evidence to support that a change in KEup leads to an appropriate change in the respective KEdown; some experimental studies could demonstrate a dependent relationship between two consecutive KEs with temporal concordance following exposure to a toxicant.